Type: protein
Organism: Homo sapiens

Curated causal relations that act on it:
- ACAT1 (Acetyl-CoA acetyltransferase, mitochondrial) down-regulates the activity of [this protein] by acetylation.
  Evidence (PMID 34289383): We previously reported that the mitochondrial fraction of FLT3 activates acetyl-CoA acetyltransferase ACAT1 in mitochondria via Y407 phosphorylation to acetylate and inhibit mitochondrial pyruvate dehydrogenase A (PDHA) and PDH phosphatase 1 (PDP1)
- PDK1 ([Pyruvate dehydrogenase (acetyl-transferring)] kinase isozyme 1, mitochondrial) down-regulates [this protein] by phosphorylation at Ser291 (TYRYHGHsMSDPGVS).
  Evidence (PMID 16436377; Homo sapiens): Human pdh1 and rat pdh2 were expressed previously and were shown to have different specific activities and the ability to be phosphorylated by pdk1 and pdk2
- PDK2 ([Pyruvate dehydrogenase (acetyl-transferring)] kinase isozyme 2, mitochondrial) down-regulates [this protein] by phosphorylation at Ser291 (TYRYHGHsMSDPGVS).
  Evidence (PMID 16436377; Homo sapiens): Kinetic and regulatory properties of recombinant human pdh2 and pdh1 were compared in this study. Site-specific phosphorylation/dephosphorylation of the three phosphorylation sites by four pdh kinases (pdk1-4) and two pdh phosphatases (pdp1-2) were investigated by substituting serines with alanine or glutamate in pdhs.
- PDK3 ([Pyruvate dehydrogenase (acetyl-transferring)] kinase isozyme 3, mitochondrial) down-regulates [this protein] by phosphorylation at Ser291 (TYRYHGHsMSDPGVS).
  Evidence (PMID 16436377; Homo sapiens): Pdh2 was found to be very similar to pdh1 / in the mechanism of inactivation by phosphorylation of three sites;and (iv) in the phosphorylation of sites 1 and 2 by pdk3 / (ser-264 (site 1), ser-271 (site 2), and ser-203 (site 3)
- PDK4 ([Pyruvate dehydrogenase (acetyl-transferring)] kinase isozyme 4, mitochondrial) down-regulates [this protein] by phosphorylation at Ser291 (TYRYHGHsMSDPGVS).
  Evidence (PMID 14966024; Homo sapiens, muscle, skeletal muscle): Pyruvate dehydrogenase (pdh) activity (pdha) controls the entry of carbohydrate into the tricarboxylic cycle and is regulated by pdh kinase (pdk), which phosphorylates and inactivates the enzyme, and pdh phosphatase, which dephosphorylates the enzyme to the active form

Regulated entity: PDHA2
Identifier: P29803
Protein name: Pyruvate dehydrogenase E1 component subunit alpha, testis-specific form, mitochondrial